Organism: Synechococcus sp. (strain JA-2-3B'a(2-13)) (Cyanobacteria bacterium Yellowstone B-Prime)

Sub-pathway: (S)-tetrahydrodipicolinate from L-aspartate
Step 3 of 4: 4-hydroxy-tetrahydrodipicolinate synthase, gene dapA (CYB_0048), UniProt Q2JQ67, EC 4.3.3.7
  L-aspartate 4-semialdehyde + pyruvate = (2S,4S)-4-hydroxy-2,3,4,5-tetrahydrodipicolinate + H2O + H(+) [RHEA:34171]
  Location: Cytoplasm
  Function: Catalyzes the condensation of (S)-aspartate-beta-semialdehyde [(S)-ASA] and pyruvate to 4-hydroxy-tetrahydrodipicolinate (HTPA).
  Evidence for the pathway: by sequence model

Sub-pathway: LL-2,6-diaminopimelate from (S)-tetrahydrodipicolinate (aminotransferase route)
Step 1 of 1: LL-diaminopimelate aminotransferase, gene dapL (CYB_1421), UniProt Q2JLL9, EC 2.6.1.83
  (2S,6S)-2,6-diaminopimelate + 2-oxoglutarate = (S)-2,3,4,5-tetrahydrodipicolinate + L-glutamate + H2O + H(+) [RHEA:23988]
  Cofactors: pyridoxal 5'-phosphate
  Function: Involved in the synthesis of meso-diaminopimelate (m-DAP or DL-DAP), required for both lysine and peptidoglycan biosynthesis. Catalyzes the direct conversion of tetrahydrodipicolinate to LL-diaminopimelate.
  Evidence for the pathway: by sequence model

Sub-pathway: DL-2,6-diaminopimelate from LL-2,6-diaminopimelate
Step 1 of 1: Diaminopimelate epimerase, gene dapF (CYB_1371), UniProt Q2JLR0, EC 5.1.1.7
  (2S,6S)-2,6-diaminopimelate = meso-2,6-diaminopimelate [RHEA:15393]
  Location: Cytoplasm
  Function: Catalyzes the stereoinversion of LL-2,6-diaminopimelate (L,L-DAP) to meso-diaminopimelate (meso-DAP), a precursor of L-lysine and an essential component of the bacterial peptidoglycan.
  Evidence for the pathway: by sequence model

Pathway: L-lysine biosynthesis via DAP pathway (amino-acid biosynthesis) in Synechococcus sp. (strain JA-2-3B'a(2-13)) (Cyanobacteria bacterium Yellowstone B-Prime).
